# RPN1
Type: protein
Organism: Homo sapiens
Identifier: P04843
Protein name: Dolichyl-diphosphooligosaccharide--protein glycosyltransferase subunit 1

Curated causal relations that act on it:
- ASB11 (Ankyrin repeat and SOCS box protein 11) destabilizes RPN1 by polyubiquitination.
  Evidence (PMID 24337577; Homo sapiens, U2-OS cell): We also demonstrated that ASB11 is a novel endoplasmic reticulum-associated ubiquitin ligase with the ability to interact and promote the ubiquitination of Ribophorin 1, an integral protein of the oligosaccharyltransferase (OST) glycosylation complex. Moreover, expression of ASB11 can increase Ribophorin 1 protein turnover in vivo.